Synthesis and degradation of ketone bodies
Organism: Rattus norvegicus. WikiPathways WP349.
This pathway was inferred from Homo sapiens pathway WP311(r21335)] with a 55% conversion rate.
Classified as: ketone bodies metabolic pathway

Ketone bodies are three water-soluble compounds that are produced as by-products when fatty acids are broken down for energy in the liver and kidney. They are used as a source of energy in the heart and brain. In the brain, they are a vital source of energy during fasting.

Source: Wikipedia

Interactions:
- Fatty acid beta-oxidation leads to Acetyl-CoA (dashed line)
- Acetoacetic acid <-> 3-Hydroxybutyric acid (catalysed by Bdh1)
- Acetoacetic acid <-> Acetoacetyl-CoA (catalysed by Oxct1)
- Acetoacetyl-CoA leads to Acetyl-CoA (catalysed by Acat1)
- Acetoacetyl-CoA leads to 3-Hydroxy-3-methylglutaryl-CoA (also taking part, side not shown in the drawing: Acetyl-CoA; catalysed by Hmgcs2)
- Acetoacetyl-CoA leads to Fatty acid metabolism (dashed line)
- 3-Hydroxy-3-methylglutaryl-CoA leads to Acetyl-CoA + Acetoacetic acid (catalysed by Hmgcl)
- Sterol biosynthesis <-> 3-Hydroxy-3-methylglutaryl-CoA (dashed line)
- Glycolysis leads to Acetyl-CoA (dashed line)
- Pyruvate metabolism leads to Acetoacetyl-CoA (dashed line)

Genes and proteins (5): Hmgcl, Acat1, Hmgcs2, Oxct1, Bdh1

Metabolites: Acetyl-CoA (CAS 72-89-9), Acetoacetyl-CoA (CAS 1420-36-6), 3-Hydroxybutyric acid (HMDB0000357), Acetoacetic acid (HMDB0000060), 3-Hydroxy-3-methylglutaryl-CoA (CAS 1553-55-5)

Diagram labels: (HMG-CoA cycle); * pathway-regulated enzymes: HMG-CoA synthase, mt
References:
- Fukao T et al. (2004) Pathways and control of ketone body metabolism: on the fringe of lipid biochemistry. Prostaglandins Leukot Essent Fatty Acids. PMID 14769483